Alfentanil Drug Metabolism Action Pathway (SMP0143241, PW144909)

Organism: Homo sapiens
Category: Metabolite Pathway / Drug Action

Compounds and other labels in the diagram:
Alfentanil